L-asparagine biosynthesis I (MetaCyc pathway; reactions matched in BKMS-react)

- asparagine synthase (glutamine-hydrolysing) (EC 6.3.5.4) [Homo sapiens ASNS; Mus musculus Asns; Saccharomyces cerevisiae S288C ASN1, ASN2; Escherichia coli K-12 asnB; Arabidopsis thaliana ASN1, ASN2, ASN3; Bacillus subtilis subsp. subtilis str. 168 asnB, asnH, asnO]: ATP + L-aspartate + L-glutamine + H2O = AMP + diphosphate + L-asparagine + L-glutamate
   note: two-step reaction (see R00256+R00483); natural substrates
   ids: KEGG R00578; MetaCyc ASNSYNB-RXN; BRENDA BR151
Gene names in square brackets are Swiss-Prot proteins with that EC number.